Pyruvate fermentation to lactate in Oceanobacillus iheyensis (strain DSM 14371 / CIP 107618 / JCM 11309 / KCTC 3954 / HTE831)

Class: Fermentation

Sub-pathway: (S)-lactate from pyruvate
Step 1 of 1: L-lactate dehydrogenase, gene ldh (OB3279), UniProt Q8ELF0, EC 1.1.1.27
  (S)-lactate + NAD(+) = pyruvate + NADH + H(+) [RHEA:23444]
  Regulation: Allosterically activated by fructose 1,6-bisphosphate (FBP).
  Location: Cytoplasm
  Function: Catalyzes the conversion of lactate to pyruvate.
  Evidence for the pathway: by sequence model
